phytate degradation II

Source: MetaCyc pathway diagram

Identifier: PWY-4781

Processes:
1. Ins(1,2,3,4,5,6)P6 + H2O => phosphate + D-myo-inositol (1,2,3,4,5)-pentakisphosphate
   catalysed by: multiple inositol polyphosphate phosphatase 1 [endoplasmic reticulum]; AppA; multiple inositol-polyphosphate phosphatase (needs or is activated by sn-glycero-3-phosphocholine) (inhibited by sn-glycero-3-phosphocholine)
2. D-myo-inositol (1,2,3,4,5)-pentakisphosphate + H2O => phosphate + D-myo-inositol (1,2,3,4) tetrakisphosphate
   catalysed by: multiple inositol-polyphosphate phosphatase
3. D-myo-inositol (1,2,3,4) tetrakisphosphate + H2O => phosphate + D-myo-inositol (1,2,3) trisphosphate
   catalysed by: multiple inositol-polyphosphate phosphatase
4. H2O + D-myo-inositol (1,2,3) trisphosphate => Ins(1,2)P2 + phosphate
   catalysed by: multiple inositol-polyphosphate phosphatase
5. Ins(1,2)P2 + H2O => Ins(2)P + phosphate
   catalysed by: multiple inositol-polyphosphate phosphatase; phytase / 4-phytase; LP12; LP11; PHY1; LP2
6. D-myo-inositol (1,2,3,4) tetrakisphosphate + H2O => phosphate + D-myo-inositol (2,3,4) trisphosphate
   catalysed by: multiple inositol-polyphosphate phosphatase
7. H2O + D-myo-inositol (2,3,4) trisphosphate => Ins(2,4)P2 + phosphate
   catalysed by: multiple inositol-polyphosphate phosphatase
8. H2O + Ins(2,4)P2 => Ins(2)P + phosphate
   catalysed by: multiple inositol-polyphosphate phosphatase
